Pathway: peptidoglycan biosynthesis
Organism: Bacillus thuringiensis subsp. konkukian (strain 97-27)

Class: Cell wall biogenesis

Member: Phospho-N-acetylmuramoyl-pentapeptide-transferase, gene mraY (BT9727_3655), UniProt Q6HEQ1, EC 2.7.8.13
  UDP-N-acetyl-alpha-D-muramoyl-L-alanyl-gamma-D-glutamyl-meso-2,6-diaminopimeloyl-D-alanyl-D-alanine + di-trans,octa-cis-undecaprenyl phosphate = di-trans,octa-cis-undecaprenyl diphospho-N-acetyl-alpha-D-muramoyl-L-alanyl-D-glutamyl-meso-2,6-diaminopimeloyl-D-alanyl-D-alanine + UMP [RHEA:28386]
  Cofactors: Mg(2+)
  Location: Cell membrane; Multi-pass membrane protein
  Evidence for the pathway: by sequence model
Member: UDP-N-acetylglucosamine 1-carboxyvinyltransferase 1, gene murA1 (BT9727_4969), UniProt Q6HAZ8, EC 2.5.1.7
  phosphoenolpyruvate + UDP-N-acetyl-alpha-D-glucosamine = UDP-N-acetyl-3-O-(1-carboxyvinyl)-alpha-D-glucosamine + phosphate [RHEA:18681]
  Location: Cytoplasm
  Function: Cell wall formation. Adds enolpyruvyl to UDP-N-acetylglucosamine.
  Evidence for the pathway: by sequence model
Member: UDP-N-acetylglucosamine 1-carboxyvinyltransferase 2, gene murA2 (BT9727_5018), UniProt Q6HAU9, EC 2.5.1.7
  phosphoenolpyruvate + UDP-N-acetyl-alpha-D-glucosamine = UDP-N-acetyl-3-O-(1-carboxyvinyl)-alpha-D-glucosamine + phosphate [RHEA:18681]
  Location: Cytoplasm
  Function: Cell wall formation. Adds enolpyruvyl to UDP-N-acetylglucosamine.
  Evidence for the pathway: by sequence model
Member: UDP-N-acetylenolpyruvoylglucosamine reductase 1, gene murB1 (BT9727_3651), UniProt Q6HEQ5, EC 1.3.1.98
  UDP-N-acetyl-alpha-D-muramate + NADP(+) = UDP-N-acetyl-3-O-(1-carboxyvinyl)-alpha-D-glucosamine + NADPH + H(+) [RHEA:12248]
  Cofactors: FAD
  Location: Cytoplasm
  Function: Cell wall formation.
  Evidence for the pathway: by sequence model
Member: UDP-N-acetylenolpyruvoylglucosamine reductase 2, gene murB2 (BT9727_4778), UniProt Q6HBI9, EC 1.3.1.98
  UDP-N-acetyl-alpha-D-muramate + NADP(+) = UDP-N-acetyl-3-O-(1-carboxyvinyl)-alpha-D-glucosamine + NADPH + H(+) [RHEA:12248]
  Cofactors: FAD
  Location: Cytoplasm
  Function: Cell wall formation.
  Evidence for the pathway: by sequence model
Member: UDP-N-acetylmuramate--L-alanine ligase, gene murC (BT9727_4420), UniProt Q6HCJ2, EC 6.3.2.8
  UDP-N-acetyl-alpha-D-muramate + L-alanine + ATP = UDP-N-acetyl-alpha-D-muramoyl-L-alanine + ADP + phosphate + H(+) [RHEA:23372]
  Location: Cytoplasm
  Function: Cell wall formation.
  Evidence for the pathway: by sequence model
Member: UDP-N-acetylmuramoylalanine--D-glutamate ligase, gene murD (BT9727_3654), UniProt Q6HEQ2, EC 6.3.2.9
  UDP-N-acetyl-alpha-D-muramoyl-L-alanine + D-glutamate + ATP = UDP-N-acetyl-alpha-D-muramoyl-L-alanyl-D-glutamate + ADP + phosphate + H(+) [RHEA:16429]
  Location: Cytoplasm
  Function: Cell wall formation. Catalyzes the addition of glutamate to the nucleotide precursor UDP-N-acetylmuramoyl-L-alanine (UMA).
  Evidence for the pathway: by sequence model
Member: UDP-N-acetylglucosamine--N-acetylmuramyl-(pentapeptide) pyrophosphoryl-undecaprenol N-acetylglucosamine transferase 1, gene murG1 (BT9727_3652), UniProt Q6HEQ4, EC 2.4.1.227
  di-trans,octa-cis-undecaprenyl diphospho-N-acetyl-alpha-D-muramoyl-L-alanyl-D-glutamyl-meso-2,6-diaminopimeloyl-D-alanyl-D-alanine + UDP-N-acetyl-alpha-D-glucosamine = di-trans,octa-cis-undecaprenyl diphospho-[N-acetyl-alpha-D-glucosaminyl-(1->4)]-N-acetyl-alpha-D-muramoyl-L-alanyl-D-glutamyl-meso-2,6-diaminopimeloyl-D-alanyl-D-alanine + UDP + H(+) [RHEA:31227]
  Location: Cell membrane; Peripheral membrane protein; Cytoplasmic side
  Function: Cell wall formation. Catalyzes the transfer of a GlcNAc subunit on undecaprenyl-pyrophosphoryl-MurNAc-pentapeptide (lipid intermediate I) to form undecaprenyl-pyrophosphoryl-MurNAc-(pentapeptide)GlcNAc (lipid intermediate II).
  Evidence for the pathway: by sequence model
Member: UDP-N-acetylglucosamine--N-acetylmuramyl-(pentapeptide) pyrophosphoryl-undecaprenol N-acetylglucosamine transferase 2, gene murG2 (BT9727_3994), UniProt Q6HDR3, EC 2.4.1.227
  di-trans,octa-cis-undecaprenyl diphospho-N-acetyl-alpha-D-muramoyl-L-alanyl-D-glutamyl-meso-2,6-diaminopimeloyl-D-alanyl-D-alanine + UDP-N-acetyl-alpha-D-glucosamine = di-trans,octa-cis-undecaprenyl diphospho-[N-acetyl-alpha-D-glucosaminyl-(1->4)]-N-acetyl-alpha-D-muramoyl-L-alanyl-D-glutamyl-meso-2,6-diaminopimeloyl-D-alanyl-D-alanine + UDP + H(+) [RHEA:31227]
  Location: Cell membrane; Peripheral membrane protein; Cytoplasmic side
  Evidence for the pathway: by sequence model
